mik (ZFIN:ZDB-GENE-070117-2206)
Organism: Danio rerio
Type: Gene Ontology causal activity model

Annotated activities:
- ZDB-GENE-070117-2206 acts causally upstream of or within notochord development [PMID 9007234]